Olfr564 (MGI:MGI:3030398)
GO-CAM causal activity model. Organism: Mus musculus.

Annotated activities:
- Or51f23 acts causally upstream of or within G protein-coupled receptor signaling pathway [sequence alignment: PMID 14611657]
- Or51f23 acts causally upstream of or within sensory perception of smell [sequence alignment: PMID 14611657]
- Or51f23 has olfactory receptor activity [sequence alignment: PMID 14611657]
Other statements:
- Or51f23 (located in membrane) [sequence alignment: PMID 14611657]